Reaction: diphosphate + verrucosan-2beta-ol = (2E,6E,10E)-geranylgeranyl diphosphate + H2O
Mass and charge balanced.
Compounds:
- diphosphate (MNXM11; chebi:33019), HO7P2, charge -3, SMILES [H]OP(=O)([O-])OP(=O)([O-])[O-]
- verrucosan-2beta-ol (MNXM1378659; chebi:194192), C20H34O, charge 0, SMILES CC(C)[C@@H]1CC[C@]2(C)CC[C@@]3(C)C[C@H]4C[C@@]4(C)[C@@H](O)[C@@H]3[C@@H]12
- (2E,6E,10E)-geranylgeranyl diphosphate (MNXM728266; chebi:58756), C20H33O7P2, charge -3, SMILES CC(C)=CCC/C(C)=C/CC/C(C)=C/CC/C(C)=C/COP(=O)([O-])OP(=O)([O-])[O-]
- H2O (WATER; mnx:WATER), H2O, charge 0, SMILES [H]O[H]

The same reaction in each source database:
- KEGG: Geranylgeranyl diphosphate + H2O <=> Verrucosan-2beta-ol + Diphosphate
- MetaCyc: geranylgeranyl diphosphate + H2O => verrucosan-2beta-ol + diphosphate
- Rhea: (2E,6E,10E)-geranylgeranyl diphosphate + H2O = verrucosan-2beta-ol + diphosphate

Names: geranylgeranyl-diphosphate diphosphate-lyase (verrucosan-2beta-ol-forming); verrucosan-2beta-ol synthase
EC numbers: 4.2.3.208 (verrucosan-2beta-ol synthase)
Source identifiers: KEGG R13101, MetaCyc RXN-23538, Rhea 75155
MetaNetX MNXR202231
